solute carrier family 25, member 48
KEGG ortholog K15124
Symbol: SLC25A48

[Functional classification]
  KEGG Orthology (KO) > Brite Hierarchies > Protein families: signaling and cellular processes > Transporters
  Transporters > Solute carrier family (SLC) > SLC25: Mitochondrial carrier

[Genes in model organisms]
  Homo sapiens (human): SLC25A48
  Mus musculus (house mouse): Slc25a48
  Rattus norvegicus (rat): Slc25a48
  Danio rerio (zebrafish): slc25a48

[Cross-references]
  TC: 2.A.29
